Styrene: biotransformation pathway (enviPath, EAWAG-BBD)

When styrene is heated, exposed to light, or in the presence of a peroxide catalyst, it undergoes polymerization to form polystyrene, a versatile material used in the manufacture of plastics, synthetic rubber, thermal insulation, and packaging. Although polystyrene has many beneficial commercial applications, the styrene monomer is a classified mutagen and a suspected carcinogen. It is highly toxic to aquatic life, although its half-life is less than two days in water. There are several microorganisms that are capable of initiating styrene biodegradation, and metabolism proceeds via one of two known pathways; the principal reaction may either be an ethylene side-chain monooxygenation ([http://www.ncbi.nlm.nih.gov/pubmed/8919815|Cox et al., 1996]) or a 2,3-dioxygenation ([http://www.ncbi.nlm.nih.gov/pubmed/8017910|Warhurst et al., 1994]).